Automatic matches of the figure's words to Homo sapiens gene names (unchecked): TAM, STAT3, ARG1, SIRT4, NDUFA13

Caption: The HCC microenvironment inhibits SIRT4 expression in TAMs and modulates alternative activation of TAMs, which contributes to HCC development. The HCC microenvironment inhibits SIRT4 expression in TAMs. The downregulation of SIRT4 increases FA oxidation and the expression of lipid catabolic genes, which induces alternative activation of TAMs via the FAO-PPARδ-STAT3 signalling pathway. Alternatively activated TAMs produce IL-6 to accelerate HCC development and produce IL-10 to accelerate M1 macrophage apoptosis. On the other hand, downregulation of SIRT4 in hepatocytes activates MCP-1 expression to increase TAM infiltration, which accelerates HCC development via the NF-κB signalling pathway
Paper: SIRT4 silencing in tumor-associated macrophages promotes HCC development via PPARδ signalling-mediated alternative activation of macrophages. Zhi Li, et al. J Exp Clin Cancer Res. 2019;38:469. PMC6862746, Fig. 9
Pathway figure: HCC microenvironment inhibits SIRT4 expression in TAMs and modulates alternative activation of TAMs, which contributes to HCC development
